microRNA: mmu-miR-199b-3p
Species: Mus musculus
Database: miRTarBase
Content: experimentally tested microRNA to target interactions; genes are those of the organism named

Repressed targets with strong evidence (2):
- Dyrk1a (dual-specificity tyrosine phosphorylation regulated kinase 1a): Luciferase reporter assay, Northern blot, qRT-PCR, Western blot (site GAAGGGAAAGGGACACUGGA); PMID 21102440
- Jag1 (jagged 1): Luciferase reporter assay, qRT-PCR, Western blot, ; PMID 25535084

Weak evidence from HITS-CLIP, PMID 21258322 (8):
- Ccdc157 (coiled-coil domain containing 157)
- Dph6 (diphthamine biosynthesis 6)
- Lars2 (leucyl-tRNA synthetase, mitochondrial)
- Lzts3 (leucine zipper, putative tumor suppressor family member 3)
- Neu3 (neuraminidase 3)
- Qki (quaking, KH domain containing RNA binding)
- Slc1a2 (solute carrier family 1 (glial high affinity glutamate transporter), member 2)
- Tecpr2 (tectonin beta-propeller repeat containing 2)

Weak evidence from HITS-CLIP, PMID 23142080 (3):
Cd151, Dhfr, Hectd3

Weak evidence from HITS-CLIP, PMID 25083871 (2):
Ap1g1, Gng12
